A mathematical model of the regulation system of the secretion of glucocorticoids (CellML model, repository ModelEngineering/ExplorerSB)

This CellML model is known to run in OpenCell and COR and can recreate the published results. The units have been checked and are consistent.
ABSTRACT: We propose a mathematical model for the regulation system of the secretion of glucocorticoids and determined the coefficients in the system of ordinary differential equations. Some results are calculated which agree with the experimental results.
The original paper reference is cited below:
A mathematical model of the regulation system of the secretion of glucocorticoids, Liu Bingzheng, Zhao Zhenye and Chen Liansong, 1990, Journal of Biological Physics, volume 17, issue 4, 221-233.

Component X1
  values: X1 = 10 ng ml, a0 = 0.0014 ng ml min, a1 = 0.000517 ng ml min, a2 = 0.0164 dl microg, b1 = 0.0598 first order rate constant
  d(X1)/dtime = a0 + a1 / (1 + a2 * X3) - b1 * X1
Component X2
  values: X2 = 0 pg ml, a3 = 1.38 pg ml min, a4 = 0.6 first order rate constant, a5 = 0.00498 dl microg, b2 = 0.053 first order rate constant
  d(X2)/dtime = (a3 + a4 * X1) / (1 + a5 * X3) - b2 * X2
Component X3
  values: X3 = 0 microg dl, a6 = 0.0084 microg dl min, a7 = 0.0081 first order rate constant, b3 = 0.0138 first order rate constant
  d(X3)/dtime = a6 + a7 * X2 - b3 * X3